Organism: Homo sapiens
Category: Metabolite Pathway / Metabolic

## Reactions
1. Dihydroxyacetone phosphate + Hydrogen Ion + NADH => NAD + Glycerol 3-phosphate; catalyst: Glycerol-3-phosphate dehydrogenase [NAD(+)], cytoplasmic (GPD1); in Cytosol
2. long-chain fatty acyl-CoA + Glycerol 3-phosphate => 1-acyl-sn-glycerol 3-phosphate + Coenzyme A; catalyst: Glycerol-3-phosphate acyltransferase 1, mitochondrial (GPAM); EC 2.3.1.15; in Mitochondrial Outer Membrane
3. Transport: 1-acyl-sn-glycerol 3-phosphate [Mitochondrial Outer Membrane] <=> 1-acyl-sn-glycerol 3-phosphate [Endoplasmic Reticulum Membrane]; spontaneous
4. 1-acyl-sn-glycerol 3-phosphate + long-chain fatty acyl-CoA => 1,2-diacyl-sn-glycerol 3-phosphate + Coenzyme A; catalyst: 1-acyl-sn-glycerol-3-phosphate acyltransferase alpha (AGPAT1); EC 2.3.1.51; in Endoplasmic Reticulum Membrane
5. Water + 1,2-diacyl-sn-glycerol 3-phosphate => Phosphate + 1,2-diacyl-sn-glycerol; catalyst: Phosphatidate phosphatase LPIN1 (LPIN1); EC 3.1.3.4; in Endoplasmic Reticulum Membrane
6. long-chain fatty acyl-CoA + 1,2-diacyl-sn-glycerol => triglyceride + Coenzyme A; catalyst: Diacylglycerol O-acyltransferase 1 (DGAT1); EC 2.3.1.20; in Endoplasmic Reticulum Membrane

## Linked pathways
Glycolysis via Dihydroxyacetone phosphate

## Proteins
Glycerol-3-phosphate acyltransferase 1, mitochondrial (GPAM, Q9HCL2); Glycerol-3-phosphate dehydrogenase [NAD(+)], cytoplasmic (GPD1, P21695); 1-acyl-sn-glycerol-3-phosphate acyltransferase alpha (AGPAT1, Q99943); Diacylglycerol O-acyltransferase 1 (DGAT1, O75907); Phosphatidate phosphatase LPIN1 (LPIN1, Q14693)

## Metabolites
1,2-diacyl-sn-glycerol; 1,2-diacyl-sn-glycerol 3-phosphate; 1-acyl-sn-glycerol 3-phosphate; Coenzyme A; Dihydroxyacetone phosphate; Glycerol 3-phosphate; Hydrogen Ion; NAD; NADH; Phosphate; Water; long-chain fatty acyl-CoA; triglyceride

## Summary
A triglyceride (TG, triacylglycerol, TAG, or triacylglyceride) is an ester derived from glycerol and three fatty acids. De novo biosynthesis of triglycerides is also known as the phosphatidic acid pathway, and it is mainly associated with the liver and adipose tissue. All membrane-localized enzymes are coloured dark green in the image. First, dihydroxyacetone phosphate (or glycerone phosphate) from glycolysis is used by the cytosolic enzyme glycerol-3-phosphate dehydrogenase [NAD(+)] to synthesize sn-glycerol 3-phosphate. Second, the mitochondrial outer membrane enzyme glycerol-3-phosphate acyltransferase esterifies an acyl-group to the sn-1 position of sn-glycerol 3-phosphate to form 1-acyl-sn-glycerol 3-phosphate (lysophosphatidic acid or LPA). The next three steps are localized to the endoplasmic reticulum membrane. The enzyme 1-acyl-sn-glycerol-3-phosphate acyltransferase converts LPA into phosphatidic acid (1,2-diacyl-sn-glycerol 3-phosphate) by esterifying an acyl-group to the sn-2 position of the glycerol backbone. Next, magnesium-dependent phosphatidate phosphatase catalyzes the conversion of phosphatidic acid into diacylglycerol. Last, the enzyme diacylglycerol O-acyltransferase synthesizes triacylglycerol from diacylglycerol and a fatty acyl-CoA.

## References
PMID 18238778, PMID 21873652, PMID 16214399, PMID 8944226, PMID 24549054, PMID 7772607, PMID 14702039, PMID 17974005

Pathway: De Novo Triacylglycerol Biosynthesis (SMP0015896, PW016768)